EC 1.7.3.3: factor-independent urate hydroxylase (BRENDA) (part 4 of 5)

Khade, S.; Srivastava, S.; Tripathi, A. Production of clinically efficient uricase enzyme induced from different strains of Pseudomonas aeruginosa under submerged fermentations and their kinetic properties (2016), Biocatal. Agricult. Biotechnol., 8, 139-145 .
Organisms: Pseudomonas aeruginosa, Pseudomonas aeruginosa 5Y2, Pseudomonas aeruginosa Ph3
Substrates and products: urate + O2 + H2O -> 5-hydroxyisourate + H2O2 [Pseudomonas aeruginosa, Pseudomonas aeruginosa 5Y2, Pseudomonas aeruginosa Ph3]
Inhibitors (-): Cu2+ (1 mM, about 50% inhibition) [Pseudomonas aeruginosa]; Mg2+ (1 mM, about 30% inhibition; 1 mM, about 50% inhibition) [Pseudomonas aeruginosa]; Ni2+ (1 mM, about 50% inhibition; 1 mM, about 70% inhibition) [Pseudomonas aeruginosa]; Zn2+ (1 mM, about 35% inhibition; 1 mM, about 50% inhibition) [Pseudomonas aeruginosa]
KM: for Urate (Km value for degradation of urate crystals is 7 microg/ml, 30°C, pH not specified in the publication) [Pseudomonas aeruginosa]; for Urate (Km value for degradation of urate crystals is 9 microg/ml, 30°C, pH not specified in the publication) [Pseudomonas aeruginosa]
Expression: up-regulated (expression is induced in presence of urate) [Pseudomonas aeruginosa]; up-regulated (expression is induced in presence of urate, with substrate inhibition of production above 8.9 mM) [Pseudomonas aeruginosa]
Application: synthesis (at optimized growth parameters, the crude preparation shows uricase activity of 13.42 U/ml) [Pseudomonas aeruginosa]; synthesis (at optimized growth parameters, the crude preparation shows uricase activity of 17.7 U/ml) [Pseudomonas aeruginosa]

Xiong, R.; Umar, S.; Chen, J. Process for production of recombinant baboon uricase in Escherichia coli Rosetta (DE3) (2013), Biotechnol. Biotechnol. Equip., 27, 4141-4144 .
Organisms: Papio sp.
Substrates and products: urate + O2 + H2O -> 5-hydroxyisourate + H2O2
Variants: synthesis expression of baboon uricase gene attached with Trx and hexahistidine tags in Escherichia coli Rosetta (DE3). The final yield of mature baboon uricase is 136.0 mg/l with enzyme activity of 17.93 U/mg
Temperature optimum: 37
Cloning: expression in Escherichia coli
KM (mM): 0.0062 Urate pH 8.2, 37°C
pH Optimum: 8.2

Feng, J.; Liu, H.; Yang, X.; Gao, A.; Liao, J.; Feng, L.; Pu, J.; Xie, Y.; Long, G.; Li, Y.; Liao, F. Comparison of activity indexes for recognizing enzyme mutants of higher activity with uricase as model (2013), Chem. Cent. J., 7, 69 .
Organisms: Metabacillus fastidiosus
Protein: C5HDG5
Cloning: expression in Escherichia coli
Application: analysis (specific activity calculated from the level of total proteins is a favorable index for recognizing an enzyme mutant with small improvement of activity. Uricase mutants whose activities are improved by more than 80% are recognized with higher sensitivity and specificity during screening a library of enzyme mutants expressed in Escherichia coli)

Alishah, K.; Asad, S.; Khajeh, K.; Akbari, N. Utilizing intein-mediated protein cleaving for purification of uricase, a multimeric enzyme (2016), Enzyme Microb. Technol., 93-94, 92-98 .
Organisms: Aspergillus flavus
Protein: uaZ (Q00511)
Substrates and products: urate + O2 + H2O -> 5-hydroxyisourate + H2O2
KM: 0.08 mM for H2O2 (25°C, pH not specified in the publication)
kcat: 9.3 s-1 for H2O2 (25°C, pH not specified in the publication)
pI: 6.8 (calculated and isoelectric focusing)
Thermal stability: 37 °C (12 h, 50% residual activity, complete loss of activity after 54 h)
Application: synthesis (expression of the Escherichia-coli-codon-optimized gene as a fusion with the N-terminus of Mxe GyrA intein and chitin-binding domain for simple purification. After purification, the cleavage of the fusion protein is induced by adding DTT. Pure and properly folded uricase is obtained)
Names used: Rasburicase; Uaz

Digumarti, R.; Sinha, S.; Nirni, S.S.; Patil, S.G.; Pedapenki, R.M. Efficacy of rasburicase (recombinant urate oxidase) in the prevention and treatment of malignancy-associated hyperuricemia an Indian experience (2014), Indian J. Cancer, 51, 180-183 .
Organisms: Aspergillus flavus
Cloning: expression in Saccharomyces cerevisiae
Application: medicine (treatment of patients with high risk for tumor lysis syndrome with 0.2 mg/kg intravenously over 30 min, daily, for 4 days leads to 75.3% reduction in plasma uric acid at 4 h as compared to baseline. Recombinant rasburicase that is indigenously developed is effective for prevention and management of hyperuricemia in patients who are at high risk of developing tumor lysis syndrome)
Names used: Rasburicase

Shaaban, M.I.; Abdelmegeed, E.; Ali, Y.M. Cloning, expression, and purification of recombinant uricase enzyme from Pseudomonas aeruginosa Ps43 using Escherichia coli (2015), J. Microbiol. Biotechnol., 25, 887-892 .
Organisms: Pseudomonas aeruginosa, Pseudomonas aeruginosa Ps43
Protein: A0A0B4N4Y1 (gene of a clinical isolate. The nucleotide sequence is identical to the coding sequence of gene puuD of Pseudomonas aeruginosa PAO1) [Pseudomonas aeruginosa, Pseudomonas aeruginosa Ps43]
Substrates and products: urate + O2 + H2O -> 5-hydroxyisourate + H2O2 [Pseudomonas aeruginosa, Pseudomonas aeruginosa Ps43]
Specific activity: 15 µmol/min/mg (pH not specified in the publication, temperature not specified in the publication) [Pseudomonas aeruginosa]
Subunits: x * 58000, SDS-PAGE [Pseudomonas aeruginosa]
Cloning: expression in Escherichia coli [Pseudomonas aeruginosa]
Names used: UriA [Pseudomonas aeruginosa]

Ram, S.K.; Raval, K.; JagadeeshBabu, P.E. Enhancement of a novel extracellular uricase production by media optimization and partial purification by aqueous three-phase system (2015), Prep. Biochem. Biotechnol., 45, 810-824 .
Organisms: Xanthomonas citri pv. aurantifolii
Localisation: extracellular
Application: synthesis (optimization of enzyme production from a bacterium isolated in deep litter poultry soil. Up to 306 U/l extracellular enzyme can be obtained)

Kratzer, J.T.; Lanaspa, M.A.; Murphy, M.N.; Cicerchi, C.; Graves, C.L.; Tipton, P.A.; Ortlund, E.A.; Johnson, R.J.; Gaucher, E.A. Evolutionary history and metabolic insights of ancient mammalian uricases (2014), Proc. Natl. Acad. Sci. USA, 111, 3763-3768 .
Organisms: Mammalia
Function: physiological function (ancestral uricases have steadily decreased in activity since the last common ancestor of mammals gave rise to descendent primate lineages. This progressive decrease is correlated with physiological function and (potential) adaptation. Analysis of the 3D distribution of amino acid replacements as they accumulated during evolutionary history)

Ravichandran, R.; Hemaasri, S.; Cameotra, S.S.; Jayaprakash, N.S. Purification and characterization of an extracellular uricase from a new isolate of Sphingobacterium thalpophilum (VITPCB5) (2015), Protein Expr. Purif., 114, 136-142 .
Organisms: Sphingobacterium thalpophilum, Sphingobacterium thalpophilum VITPCB5
Substrates and products: urate + O2 + H2O -> 5-hydroxyisourate + H2O2 [Sphingobacterium thalpophilum, Sphingobacterium thalpophilum VITPCB5]
Metals and ions: Cu2+ (1 mM, 140% of initial activity) [Sphingobacterium thalpophilum]
Inhibitors (-): Ca2+ (1 mM, 20% residual activity) [Sphingobacterium thalpophilum]; EDTA (1 mM, complete loss of activity) [Sphingobacterium thalpophilum]; Fe2+ (1 mM, 70% residual activity) [Sphingobacterium thalpophilum]; Ni2+ (1 mM, 60% residual activity) [Sphingobacterium thalpophilum]; Zn2+ (1 mM, 60% residual activity) [Sphingobacterium thalpophilum]
KM: 0.28 mM for Urate (pH 8.5, 25°C) [Sphingobacterium thalpophilum]
Expression: up-regulated (maximum expression upon growth on lactose as carbon source and urea as nitrogen source) [Sphingobacterium thalpophilum]
Subunits: x * 48000, SDS-PAGE [Sphingobacterium thalpophilum]
pH optimum: 8 [Sphingobacterium thalpophilum]
pH range: 6 (more than 80% of maximum activity) [Sphingobacterium thalpophilum]; 9 (more than 80% of maximum activity) [Sphingobacterium thalpophilum]
Temperature range: 25-45 °C [Sphingobacterium thalpophilum]

Wu, J.; Yang, X.; Wang, D.; Hu, X.; Liao, J.; Rao, J.; Pu, J.; Zhan, C.G.; Liao, F. A numerical approach for kinetic analysis of the nonexponential thermoinactivation process of uricase (2016), Protein J., 35, 318-329 .
Organisms: Candida sp. (in: Saccharomycetales)
pH stability: 7.4 (37°C, stable for 4 days, in presence of 30 microM oxonate stable for 22 days, with exponential decrease of activity thereafter); 9.2 (37°C, stable for 12 days, in presence of 30 microM oxonate stable for 22 days, with exponential decrease of activity thereafter)
Thermal stability: kinetic analysis of the thermoinactivation process. The equivalent number of the artificial weakest noncovalent interaction primarily determines the plateau period of stability. Kinetics rather than thermodynamics for homotetramer dissociation determines the thermoinactivation process

Kotb, E. Characterization of a thermostable uricase isolated from Bacillus firmus DWD-33 and its application for uric acid quantification in human serum (2015), Protein Pept. Lett., 22, 402-409 .
Organisms: Cytobacillus firmus, Cytobacillus firmus DWD-33
Substrates and products: urate + O2 + H2O -> 5-hydroxyisourate + H2O2 [Cytobacillus firmus, Cytobacillus firmus DWD-33]
Metals and ions: Mg2+ (1 mM, 138% of initial activity) [Cytobacillus firmus]
Inhibitors (-): 2,9-Dimethyl-1,10-phenanthroline (0.1 mM, 64% residual activity) [Cytobacillus firmus]; Cu2+ (1 mM, 15% residual activity) [Cytobacillus firmus]; EDTA (20 mM, 1% residual activity) [Cytobacillus firmus]; Fe3+ (1 mM, 36% residual activity) [Cytobacillus firmus]; H2O2 (purified uricase retains 72% of its original activity after incubation with 0.5% H2O2 for 6 h) [Cytobacillus firmus]; Hg2+ (1 mM, 2% residual activity) [Cytobacillus firmus]; not inhibitory: Tween-20 or Triton X-100 at 0.5% w/v [Cytobacillus firmus]; o-phenanthroline (2 mM, 4% residual activity) [Cytobacillus firmus]; SDS (purified uricase retains 82% of its original activity after incubation with 0.5% SDS for 6 h) [Cytobacillus firmus]; Tween-80 (0.5% w/v, 61% residual activity) [Cytobacillus firmus]; Zn2+ (1 mM, 22% residual activity) [Cytobacillus firmus]
KM: 0.079 mM for Urate (pH 8.0, 40°C) [Cytobacillus firmus]
kcat: 21800 s-1 for Urate (pH 8.0, 40°C) [Cytobacillus firmus]
kcat/KM: 276000 mM-1 s-1 for Urate (pH 8.0, 40°C) [Cytobacillus firmus]
Expression: up-regulated (highest expression yields are obtained in medium containing 0.8% maltose and 1.2% soybean powder as carbon and nitrogen sources, respectively) [Cytobacillus firmus]
Subunits: x * 33500, SDS-PAGE [Cytobacillus firmus]
pH optimum: 8 [Cytobacillus firmus]
Temperature optimum: 50 °C [Cytobacillus firmus]
pH stability: 7-10 [Cytobacillus firmus]
Thermal stability: 70 °C (stable up to) [Cytobacillus firmus]
Stability: stable against oxidants and SDS [Cytobacillus firmus]
Application: analysis (uric acid can be detected in human sera with the enzyme with none of the tested uric acid analogs being a competitive substrate) [Cytobacillus firmus]

Atalla, S.; El-Shamy, A. Optimization of uricase by Aspergillus terreus NRC 7 (2013), World Appl. Sci. J., 23, 871-876 .
Organisms: Aspergillus terreus, Aspergillus terreus NRC 7
Expression: up-regulated (optimum uricase production is in basal medium containing sucrose as a sole carbon source, uric acid as a nitrogen source at pH 6. Presence of cysteine HCl, cystine and glutamic acid enhances uricase production) [Aspergillus terreus]
Temperature optimum: 30 °C [Aspergillus terreus]
Application: synthesis (optimum uricase production is in basal medium containing sucrose as a sole carbon source, uric acid as a nitrogen source at pH 6. Presence of cysteine HCl, cystine and glutamic acid enhances uricase production. Up to 167 U/ml can be obtained) [Aspergillus terreus]

Imani, M.; Shahmohamadnejad, S. Recombinant production of Aspergillus flavus uricase and investigation of its thermal stability in the presence of raffinose and lactose (2017), 3 Biotech, 7, 201 .
Organisms: Aspergillus flavus
Natural substrates and products: urate + O2 + H2O -> 5-hydroxyisourate + H2O2
Subunits: x * 35000, SDS-PAGE
Molecular weight: 13500 Da (gel filtration)
Temperature optimum: 25 °C
Temperature range: 15-25 °C (the enzyme is highly active in the range of 15-25°C. The enzyme loses approximately 35% of its original activity at temperatures over 35°C)
Thermal stability: 30-40 °C (enzyme activity is diminished 60% when it is incubated at 30°C for 10 min. After 5 min at 40°C, there is a 25% decline in enzyme activity. The enzyme loses almost 60% of its original activity after 40 min at 40°C, whereas more than 50% of enzyme activity is preserved in the presence of lactose. Half-life at 40°C is almost 38 min and addition of raffinose does not change the half-life, whereas the presence of lactose has remarkable impact on enzyme half-life (46 min). Lactose notably enhances the melting temperature from 27 to 37°C)
Stability: lactose has protective effects on enzyme stability
Cloning: expressed in Escherichia coli BL21 (DE3) cells
Purification: Ni-NTA agarose affinity column chromatography
Application: medicine (the enzyme is used for the treatment of gout and hyperuricemia occurring in tumor lysis syndrome)
Names used: Rasburicase; Uox; uricase

Wang, B.; Luo, L.; Wang, D.; Ding, R.; Hong, J. Efficient purification of a recombinant tag-free thermostable Kluyveromyces marxianus uricase by pH-induced self-cleavage of intein and expression in Escherichia coli (2018), 3 Biotech, 8, 400 .
Organisms: Kluyveromyces marxianus, Kluyveromyces marxianus NBRC 1777
Natural substrates and products: urate + O2 + H2O -> 5-hydroxyisourate + H2O2 [Kluyveromyces marxianus, Kluyveromyces marxianus NBRC 1777]
Activators (+): acetone (108.42% activity at 20% (v/v)) [Kluyveromyces marxianus]; DMSO (103.19% activity at 20% (v/v)) [Kluyveromyces marxianus]; EDTA (110.57% activity at 20% (v/v)) [Kluyveromyces marxianus]; n-hexane (102.21% activity at 20% (v/v)) [Kluyveromyces marxianus]
Inhibitors (-): 2-mercaptoethanol (62.98% residual activity at 20% (v/v)) [Kluyveromyces marxianus]; acetaldehyde (complete inhibition at 20% (v/v)) [Kluyveromyces marxianus]; Ca2+ (95.32% residual activity at 1 mM) [Kluyveromyces marxianus]; Cu2+ (19.82% residual activity at 1 mM) [Kluyveromyces marxianus]; dithiothreitol (94.93% residual activity at 20% (v/v)) [Kluyveromyces marxianus]; ethanol (71.97% residual activity at 20% (v/v)) [Kluyveromyces marxianus]; Fe2+ (6.07% residual activity at 1 mM) [Kluyveromyces marxianus]; Fe3+ (complete inhibition at 1 mM) [Kluyveromyces marxianus]; H2O2 (68.68% residual activity at 0.02 mM) [Kluyveromyces marxianus]; K+ (88.69% residual activity at 1 mM) [Kluyveromyces marxianus]; methanol (84.55% residual activity at 20% (v/v)) [Kluyveromyces marxianus]; Mg2+ (87.99% residual activity at 1 mM) [Kluyveromyces marxianus]; Na+ (90.92% residual activity at 1 mM) [Kluyveromyces marxianus]; Ni2+ (84.77% residual activity at 1 mM) [Kluyveromyces marxianus]; PEG4000 (68.04% residual activity at 20% (v/v)) [Kluyveromyces marxianus]; Tween 80 (95.26% residual activity at 20% (v/v)) [Kluyveromyces marxianus]
KM: 0.0676 mM for Urate (at pH 9.0 and 42°C) [Kluyveromyces marxianus]
kcat: 32.74 s-1 for Urate (at pH 9.0 and 42°C) [Kluyveromyces marxianus]
kcat/KM: 484.32 mM-1 s-1 for Urate (at pH 9.0 and 42°C) [Kluyveromyces marxianus]
Specific activity: 5.36 µmol/min/mg (soluble cell lysate, at pH 9.0 and 42°C) [Kluyveromyces marxianus]; 50.54 µmol/min/mg (after 9.43fold purification, at pH 9.0 and 42°C) [Kluyveromyces marxianus]
pH optimum: 9 [Kluyveromyces marxianus]
pH range: 6-11 (the enzyme activity remains stable after 15 min at pH 6.0-11.0 (4, 25 and 37°C)) [Kluyveromyces marxianus]
Temperature optimum: 42 °C [Kluyveromyces marxianus]
Temperature range: 40-45 °C (the retained enzymatic activity at 40 and 45°C is 91.63% and 93.32%, respectively) [Kluyveromyces marxianus]
Thermal stability: 40 °C (the enzyme retains 79.75% of activity when incubated at 40°C for 90 h. After incubation of the enzyme for 15 min at 40 and 45°C, the retained activities are 95.55% and 74.55%, respectivelyThe retained activity decreases significantly when the incubation temperature is above 55°C) [Kluyveromyces marxianus]
Cloning: expressed in Escherichia coli BL21(DE3) cells [Kluyveromyces marxianus]
Purification: RAC [Kluyveromyces marxianus]
Names used: uricase [Kluyveromyces marxianus]

Shi, Y.; Wang, T.; Zhou, X.E.; Liu, Q.F.; Jiang, Y.; Xu, H.E. Structure-based design of a hyperthermostable AgUricase for hyperuricemia and gout therapy (2019), Acta Pharmacol. Sin., 40, 1364-1372 .
Organisms: Arthrobacter globiformis
Protein: uox (D0VWQ1)
Natural substrates and products: urate + O2 + H2O -> 5-hydroxyisourate + H2O2
KM: 0.1045 mM for Urate (mutant enzyme K12C/E286C, at pH 7.4, temperature not specified in the publication); 0.1268 mM for Urate (mutant enzyme S296C/C302S, at pH 7.4, temperature not specified in the publication); 0.1403 mM for Urate (wild type enzyme, at pH 7.4, temperature not specified in the publication)
kcat: 5.8 s-1 for Urate (mutant enzyme K12C/E286C, at pH 7.4, temperature not specified in the publication); 5.89 s-1 for Urate (mutant enzyme S296C/C302S, at pH 7.4, temperature not specified in the publication); 6.64 s-1 for Urate (wild type enzyme, at pH 7.4, temperature not specified in the publication)
kcat/KM: 46.4 mM-1 s-1 for Urate (mutant enzyme S296C/C302S, at pH 7.4, temperature not specified in the publication); 47.3 mM-1 s-1 for Urate (wild type enzyme, at pH 7.4, temperature not specified in the publication); 55.5 mM-1 s-1 for Urate (mutant enzyme K12C/E286C, at pH 7.4, temperature not specified in the publication)
Variants: K12C/E286C (the mutations introduce disulfide bonds between the subunits and markedly increase the melting temperature (from 61 to 75°C) of the enzyme compared with wild type); S296C/C302S (the mutations introduce disulfide bonds between the subunits and markedly increase the melting temperature (from 61 to 70°C) of the enzyme compared with wild type)
Subunits: homotetramer (4 * 34000, SDS-PAGE)
Molecular weight: 120000 Da (gel filtration)
Thermal stability: 61 °C (melting temperature)
Crystal structure: mutant enzyme K12C/E286C, sitting drop vapor diffusion method, using 12% (w/v) polyethylene glycol 3350 and 0.1 M sodium malonate (pH 5.0)
Cloning: expressed in Escherichia coli BL21(DE3) cells
Purification: nickel resin column chromatography and Superdex 200 gel filtration
Names used: uricase

Liu, D.; Yang, P.; Wang, F.; Wang, C.; Chen, L.; Ye, S.; Dramou, P.; Chen, J.; He, H. Study on performance of mimic uricase and its application in enzyme-free analysis (2021), Anal. Bioanal. Chem., 413, 6571-6580 .
Organisms: nanozyme
Natural substrates and products: urate + O2 + H2O -> allantoin + H2O2
KM: 0.0927 mM for Urate (nanozyme MVSM, at pH 6.0 and 25°C)
Names used: MVSM (mixed valence state cerium-metal organic framework with uricase-mimicking activity)

Phuadraksa, T.; Chittrakanwong, J.; Tullayaprayouch, K.; Onsirisakul, N.; Wichit, S.; Yainoy, S. Engineering of bifunctional enzymes with uricase and peroxidase activities for simple and rapid quantification of uric acid in biological samples (2020), Catalysts, 10, 428 .
Organisms: Cyberlindnera jadinii
Natural substrates and products: urate + O2 + H2O -> 5-hydroxyisourate + H2O2
Application: medicine (the enzyme, when engineered as bifunctional protein with uricase and peroxidase activities (constructed by direct fusion of Candida utilis uricase and Vitreoscilla hemoglobin), can be used for evaluation and measurement of uric acid from lyophilized serum)
Names used: Uox; uricase

RoyChoudhury, S.; Umasankar, Y.; Hutcheson, J.; Lev-Tov, H.; Kirsner, R.; Bhansali, S. Uricase based enzymatic biosensor for non-invasive detection of uric acid by entrapment in PVA-SbQ polymer matrix (2018), Electroanalysis, 30, 2374-2385 .
Organisms: unidentified
Natural substrates and products: urate + O2 + H2O -> 5-hydroxyisourate + H2O2
Stability: enzyme biosensor entrapped in poly(vinyl alcohol) N-methyl-4(4'-formylstyryl) pyridinium methosulfate acetal is stable for 48 h and maintains 90% activity until 5 days
Application: medicine (the enzyme can be used as biosensor for uric acid measurements in biofluids of sweat and wounds)
Names used: Uox; uricase

Rajagopalan, P.; Chandramoorthy, H.; Elbessoumy, A. Pilot scale production and characterization of uricase from Penicillium purpurescens (2017), Indian J. Biotechnol., 16, 570-577 .
Organisms: Penicillium purpurescens, Penicillium purpurescens ATCC 10485
Natural substrates and products: urate + O2 + H2O -> allantoin + H2O2 [Penicillium purpurescens, Penicillium purpurescens ATCC 10485]
Metals and ions: Ca2+ (enzyme activity is strongly enhanced in presence of 1 mM Ca2+) [Penicillium purpurescens]; Cu2+ (enzyme activity is strongly enhanced in presence of 1 mM Cu2+) [Penicillium purpurescens]; Fe2+ (enzyme activity is strongly enhanced in presence of 1 mM Fe2+) [Penicillium purpurescens]; Mn2+, Mg2+, and K+ do not have much effect on the enzyme activity [Penicillium purpurescens]; Na+ (enzyme activity is strongly enhanced in presence of 1 mM Na+) [Penicillium purpurescens]
Activators (+): 2-mercaptoethanol (enzyme activity is strongly enhanced in presence of 5 mM 2-mercaptoethanol) [Penicillium purpurescens]; dithiothreitol (enzyme activity is strongly enhanced in presence of 5 mM dithiothreitol) [Penicillium purpurescens]; L-cysteine (enzyme activity is strongly enhanced in presence of 5 mM L-cysteine) [Penicillium purpurescens]
Inhibitors (-): Ba2+ (1 mM Ba2+ partially truncates enzyme activity to near 50%) [Penicillium purpurescens]; EDTA (enzyme activity is completely inhibited in presence of 5 mM EDTA) [Penicillium purpurescens]; Hg2+ (1 mM Hg2+ partially truncates enzyme activity to less than 50%) [Penicillium purpurescens]; KCN (enzyme activity is completely inhibited in presence of 5 mM KCN) [Penicillium purpurescens]; Ni2+ (1 mM Ni2+ partially truncates enzyme activity to near 50%) [Penicillium purpurescens]
KM: 0.5 mM for Urate (at pH 9.0 and 30°C) [Penicillium purpurescens]
Subunits: x * 42000, SDS-PAGE [Penicillium purpurescens]
pH optimum: 9 [Penicillium purpurescens]
pH range: 6-9 (the enzyme is mostly active over a broad pH range of 6.0 to 9.0) [Penicillium purpurescens]
Temperature optimum: 30 °C (at higher temperatures than 30°C, the enzyme activity decreases sharply) [Penicillium purpurescens]
pH stability: 6-10 (the purified enzyme remains stable over a wide range of pH between 6.0-10.0 for 2 h) [Penicillium purpurescens]
Thermal stability: 70 °C (the enzyme retains 100% of activity at temperature up to 70°C for 45 min. Increasing the temperature beyond 80°C starts reducing the stability of enzyme to 15 min rather than 30 or 45 min time period. At 100°C the enzyme activity is considerably decreased at all-time points tested) [Penicillium purpurescens]
Purification: ammonium sulfate precipitation, DEAE-Sephadex A50 colum chromatography, and Sephadex-G75 gel filtration [Penicillium purpurescens]
Names used: uricase [Penicillium purpurescens]

Hu, X.; Wang, Y.; Liu, C.; Jin, Z.; Tian, Y. Dextrin-uricase conjugate Preparation, characterization, and enzymatic properties (2018), Int. J. Biol. Macromol., 111, 28-32 .
Organisms: Candida sp. (in: Saccharomycetales)
Natural substrates and products: urate + O2 + H2O -> 5-hydroxyisourate + H2O2
pH optimum: 8.5 (free enzyme); 9 (dextrin-enzyme conjugate)
Temperature optimum: 45 °C (free enzyme or dextrin-enzyme conjugate)
Stability: a dextrin-uricase conjugate is more resistant to simulated physiological conditions and trypsin
Cloning: expressed in Escherichia coli BL21(DE3) cells
Names used: uricase

Yainoy, S.; Phuadraksa, T.; Wichit, S.; Sompoppokakul, M.; Songtawee, N.; Prachayasittikul, V.; Isarankura-Na-Ayudhya, C. Production and characterization of recombinant wild type uricase from indonesian coelacanth (L. menadoensis) and improvement of its thermostability by in silico rational design and disulphide bridges engineering (2019), Int. J. Mol. Sci., 20, 1269 .
Organisms: Latimeria menadoensis
Protein: uox (U4KJC3)
Natural substrates and products: urate + O2 + H2O -> allantoin + H2O2
Cofactors: the enzyme is cofactor-free
KM: 0.01528 mM for Urate (mutant enzyme S136C, at pH 8.0 and 30°C); 0.01843 mM for Urate (wild type enzyme, at pH 8.0 and 30°C); 0.03046 mM for Urate (mutant enzyme N289C, at pH 8.0 and 30°C); 0.03539 mM for Urate (mutant enzyme I27C/N289C, at pH 8.0 and 30°C); 0.03919 mM for Urate (mutant enzyme A132C/A225C, at pH 8.0 and 30°C); 0.18965 mM for Urate (mutant enzyme D288C, at pH 8.0 and 30°C)
kcat: 22.49 s-1 for Urate (mutant enzyme S136C, at pH 8.0 and 30°C); 29.89 s-1 for Urate (wild type enzyme, at pH 8.0 and 30°C); 32.58 s-1 for Urate (mutant enzyme I27C/N289C, at pH 8.0 and 30°C); 34.06 s-1 for Urate (mutant enzyme N289C, at pH 8.0 and 30°C); 58.19 s-1 for Urate (mutant enzyme A132C/A225C, at pH 8.0 and 30°C); 65.07 s-1 for Urate (mutant enzyme D288C, at pH 8.0 and 30°C)
kcat/KM: 340 mM-1 s-1 for Urate (mutant enzyme D288C, at pH 8.0 and 30°C); 920 mM-1 s-1 for Urate (mutant enzyme I27C/N289C, at pH 8.0 and 30°C); 1120 mM-1 s-1 for Urate (mutant enzyme N289C, at pH 8.0 and 30°C); 1470 mM-1 s-1 for Urate (mutant enzyme S136C, at pH 8.0 and 30°C); 1490 mM-1 s-1 for Urate (mutant enzyme A132C/A225C, at pH 8.0 and 30°C); 1620 mM-1 s-1 for Urate (wild type enzyme, at pH 8.0 and 30°C)
Specific activity: 7.88 µmol/min/mg (mutant enzyme S136C, at pH 8.0 and 30°C); 9.38 µmol/min/mg (mutant enzyme D288C, at pH 8.0 and 30°C); 9.75 µmol/min/mg (mutant enzyme I27C/N289C, at pH 8.0 and 30°C); 10.38 µmol/min/mg (mutant enzyme N289C, at pH 8.0 and 30°C); 10.45 µmol/min/mg (wild type enzyme, at pH 8.0 and 30°C); 15.38 µmol/min/mg (mutant enzyme A132C/A225C, at pH 8.0 and 30°C)
Variants: A132C/A225C (the mutant shows reduced catalytic efficiency compared to the wild type enzyme); D288C (the mutant shows 0.8fold reduced catalytic efficiency compared to the wild type enzyme); I27C/N289C (the mutant with 0.45fold reduced catalytic efficiency has similar specific activity and production yield to that of wild type but its thermostability is dramatically improved (120fold increase in half-life at 37°C)); N289C (the mutant 0.3fold reduced catalytic efficiency compared to the wild type enzyme); S136C (the mutant shows reduced catalytic efficiency compared to the wild type enzyme)
Subunits: homotetramer (4 * 36400, calculated from amino acid sequence)
Molecular weight: 150000 Da (gel filtration)
pH optimum: 9
pH range: 7-11 (more than 50% activity between pH 7.0 and 11.0)
Temperature optimum: 45 °C
Temperature range: 25-50 °C (more than 50% activity between 25 and 50°C)
Thermal stability: 45 °C (the enzyme retains almost 100% activity after 2 min at 45°C, however, at higher temperatures the activity is rapidly lost)
Storage: -20°C and 4°C, mutant enzyme I27C/N289C, 60 days, almost no loss of activity; 37°C, mutant enzyme I27C/N289C, 15 days, almost no loss of activity
Cloning: expressed in Escherichia coli BL21(DE3) cells
Purification: Ni-NTA column chromatography and Sephacryl S-300 gel filtration
Names used: Uox; uricase

Gruia, F.; Parupudi, A.; Baca, M.; Ward, C.; Nyborg, A.; Remmele, R.L.; Bee, J.S. Impact of mutations on the higher order structure and activity of a recombinant uricase (2017), J. Pharm. Sci., 106, 1018-1024 .
Organisms: Arthrobacter globiformis
Natural substrates and products: urate + O2 + H2O -> allantoin + H2O2
Inhibitors (-): oxonic acid
Subunits: homotetramer
Names used: uricase

Szczurek, P.; Mosiichuk, N.; Wolinski, J.; Yatsenko, T.; Grujic, D.; Lozinska, L.; Pieszka, M.; Swiech, E.; Pierzynowski, S.G.; Goncharova, K. Oral uricase eliminates blood uric acid in the hyperuricemic pig model (2017), PLoS ONE, 12, e0179195 .
Organisms: Cyberlindnera jadinii
Natural substrates and products: urate + O2 + H2O -> 5-hydroxyisourate + H2O2
Application: medicine (oral uricase therapy significantly decreases plasma uric acid concentrations in pigs with chronic kidney disease)
Names used: uricase

Khade, S.; Srivastava, S.; Kumar, K.; Sharma, K.; Goyal, A.; Tripathi, A. Optimization of clinical uricase production by Bacillus cereus under submerged fermentation, its purification and structure characterization (2018), Process Biochem., 75, 49-58 .
Organisms: Bacillus cereus, Bacillus cereus MTCC 8550
Natural substrates and products: urate + O2 + H2O -> 5-hydroxyisourate + H2O2 [Bacillus cereus, Bacillus cereus MTCC 8550]
Specific activity: 7.7 µmol/min/mg (crude extract, at pH 7.5 and 30°C) [Bacillus cereus]; 87 µmol/min/mg (after 11.3fold purification, at pH 7.5 and 30°C) [Bacillus cereus]
Subunits: x * 35000, SDS-PAGE [Bacillus cereus]; x * 34400, calculated from amino acid sequence [Bacillus cereus]
pI: 5 (partially purified enzyme, isoelectric focusing) [Bacillus cereus]
Purification: ammonium sulfate precipitation, DEAE-Sepharose column chromatography, and Superdex 75 gel filtration [Bacillus cereus]
Application: medicine (the enzyme can be used for treating gout disease) [Bacillus cereus]
Names used: uricase [Bacillus cereus]

Mirzaeinia, S.; Pazhang, M.; Imani, M.; Chaparzadeh, N.; Amani-Ghadim, A. Improving the stability of uricase from Aspergillus flavus by osmolytes Use of response surface methodology for optimization of the enzyme stability (2020), Process Biochem., 94, 86-98 .
Organisms: Aspergillus flavus
Natural substrates and products: urate + O2 + H2O -> 5-hydroxyisourate + H2O2
Subunits: homotetramer (4 * 34000, SDS-PAGE)
Molecular weight: 135000 Da (gel filtration)
Thermal stability: 70 °C (the enzyme remains stable (more than 90% activity) for 30 min at 0-20°C. The activity drops to about 60, 50, 40, less than 30, and less than 20% after 30 min at 30, 40, 50, 60, and 70°C, respectively. At 40°C, the enzyme shows about 80% activity after 5 min, about 65% activity after 10 min, about 50% activity after 20-40 min, and about 30% activity after 50-60 min)
Stability: the stability of the enzyme increases up to 4.9fold in the presence of 12% (w/v) of glycerol and sucrose. The effect of sorbitol on enzyme stability is negligible in the presence of glycerol and sucrose. In the presence of 20% (w/v) glycerol, sorbitol, and sucrose, the enzyme has the highest stability
Cloning: expressed in Escherichia coli BL21(DE3) cells
Purification: Ni-NTA agarose column chromatography, and Superdex 200 gel filtration
Names used: Uox

Tao, L.; Li, D.; Li, Y.; Shi, X.; Wang, J.; Rao, C.; Zhang, Y. Designing a mutant Candida uricase with improved polymerization state and enzymatic activity (2017), Protein Eng. Des. Sel., 30, 753-759 .
Organisms: Candida sp. (in: Saccharomycetales)
Natural substrates and products: urate + O2 + H2O -> 5-hydroxyisourate + H2O2
Localisation: peroxisome
Variants: C249S (the substitution has no effect on enzymatic activity); C249S/DELTAL302 (the combination of both mutations increases the enzymatic activity by 8%.Tthe specific activity of the mutant enzyme does not decrease after exposed to 37°C for 20 h); DELTAL302 (the mutant has improved specific activity (6%) compared with wild type enzyme)
Thermal stability: 37 °C (the specific activity of wild type enzyme decreases to 90% after exposed to 37°C for 20h)
Cloning: expressed in Escherichia coli BL21 cells
Purification: HiTrap Q column chromatography and Superdex 200 gel filtration
Names used: uricase

Zhou, Z.; Zhao, H.; Zhang, L.; Xie, Q.; Liu, Q.; Tong, M.; Yu, X.; Xiong, S. Soluble expression of bioactive recombinant porcine-human chimeric uricase mutant employing MBP-SUMO fusion system (2022), Protein Expr. Purif., 189, 105978 .
Organisms: Sus scrofa
Natural substrates and products: urate + O2 + H2O -> 5-hydroxyisourate + H2O2
Cloning: expressed in Escherichia coli by combination of small ubiquitin-related modifier protein and maltose-binding protein to achieve the soluble expression of chimeric enzyme
Names used: dHU-wPU (humanized chimeric uricase based on wild porcine uricase (wPU), which can effectively reduce the limitation of potential immunogenicity with a high homology (92.76%) to deduced human uricase (dHU)); uricase